Relations of Homo sapiens HLA-DQA1 in Comparative Toxicogenomics Database, through Pathway Commons

HLA-DQA1 is affected by 2,2',4,4',5,5'-hexachlorobiphenyl [PMID 20638727]; Arsenic [PMID 18414638, 27838757]; Delta(9)-tetrahydrocannabinol [PMID 32103029]; Mercury [PMID 16823088, 19937285]; Silver [PMID 26551752]; benzene [PMID 16188091]; benzo[a]pyrene [PMID 27901495]; calcitriol [PMID 26485663]; capecitabine [PMID 36183961]; dexamethasone [PMID 12732289]; fluvastatin [PMID 25811541]; paracetamol [PMID 26690555]; propanal [PMID 26079696]; quercitrin [PMID 25193878]; testosterone enanthate [PMID 17440010].